Participants:
- Li(+) [lithium(1+)] (inside): CHEBI:49713; formula Li, charge 1; SMILES [Li+]
- Na(+) [sodium(1+)] (outside): CHEBI:29101; formula Na, charge 1; SMILES [Na+]
- Li(+) [lithium(1+)] (outside): CHEBI:49713; formula Li, charge 1; SMILES [Li+]
- Na(+) [sodium(1+)] (inside): CHEBI:29101; formula Na, charge 1; SMILES [Na+]
Reaction SMILES (left to right): [Li+].[Na+]>>[Li+].[Na+]
Status: approved, transport across a membrane, chemically balanced.

Enzymes curated in Swiss-Prot (12 proteins, 10 organisms):
- Homo sapiens (Human): SLC9A1, Sodium/hydrogen exchanger 1 (P19634; experimental; PMID:7603840); SLC9B2, Sodium/hydrogen exchanger 9B2 (Q86UD5; experimental; PMID:22948142)
- Bison bison bison (North American plains bison): SLC9B2, Sodium/hydrogen exchanger 9B2 (A0A6P3HVI0; by similarity)
- Bos taurus (Bovine): SLC9A1, Sodium/hydrogen exchanger 1 (Q28036; by similarity)
- Cricetulus griseus (Chinese hamster) (Cricetulus barabensis griseus): SLC9A1, Sodium/hydrogen exchanger 1 (P48761; by similarity)
- Mus musculus (Mouse): Slc9b2, Sodium/hydrogen exchanger 9B2 (Q5BKR2; by similarity); Slc9a1, Sodium/hydrogen exchanger 1 (Q61165; by similarity)
- Oryctolagus cuniculus (Rabbit): SLC9A1, Sodium/hydrogen exchanger 1 (P23791; by similarity)
- Pongo abelii (Sumatran orangutan) (Pongo pygmaeus abelii): SLC9B2, Sodium/hydrogen exchanger 9B2 (Q5R6B8; by similarity)
- Rattus norvegicus (Rat): Slc9a1, Sodium/hydrogen exchanger 1 (P26431; by similarity)
- Sus scrofa (Pig): SLC9A1, Sodium/hydrogen exchanger 1 (P48762; by similarity)
- Xenopus tropicalis (Western clawed frog) (Silurana tropicalis): slc9b2, Sodium/hydrogen exchanger 9B2 (A4IHB9; by similarity)

Literature: PMID:690598, PMID:7603840, PMID:22948142, PMID:2548766

These participants make up RHEA:72415: Li(+)(in) + Na(+)(out) = Li(+)(out) + Na(+)(in)
